SOX2 (Homo sapiens): relations recorded in Comparative Toxicogenomics Database
This database curates links between chemicals and genes. Its gene-to-gene pairs are inferred by rule, often only because both genes are linked to the same chemical, so the cited papers may not show a direct effect.

SOX2 controls expression of ADH7; CD24 [PMID 29396848]; CEMIP; EDN1; IVL [PMID 24736545]; NANOG [PMID 12787504, 12787505, 15108323, 15582778, 15743839, 15860457 and 20 more]; POU5F1 [PMID 29396848]; PROM1 [PMID 29396848].
SOX2 has its expression controlled by BMI1 [PMID 35288261]; BMP4 [PMID 34480604]; CA9 [PMID 26305601]; EGF [PMID 34480604]; EIF2AK2 [PMID 29486283]; EIF2S1 [PMID 29486283]; EPAS1 [PMID 14688391, 15493035, 15519247, 15988017, 16153702, 17068183 and 7 more]; ESR2 [PMID 20404318]; FGF1 [PMID 34480604]; FGF2 [PMID 34480604, 37664457]; FGF9 [PMID 34480604]; FTL [PMID 33969609]; HGF [PMID 34480604]; HIF1A [PMID 25805230]; INHBA [PMID 34480604]; MIR155 [PMID 29240254]; MSI1 [PMID 29486283]; NEAT1 [PMID 30291867]; NOG [PMID 27188386]; PTGS2 [PMID 29396848]; QKI [PMID 29240254]; RELA [PMID 29240254]; WNT3A [PMID 14688391, 15493035, 15519247, 15988017, 16153702, 17068183 and 7 more].
SOX2 is affected by (20S)-ginsenoside Rg3 [PMID 31916386]; (R)-pantothenic acid [PMID 19397697]; (S)-naringenin [PMID 27468969]; 17beta-estradiol [PMID 16474171, 20404318, 24424067, 25321415, 27592001, 31614463 and 1 more]; 2,2',4,4'-Tetrabromodiphenyl ether [PMID 31326446]; 2,3,7,8-tetrachlorodibenzodioxine [PMID 30203000]; 4,4'-sulfonyldiphenol [PMID 36565802, 37834465]; 6-bromoindirubin-3'-oxime [PMID 37116855]; 9-cis-retinoic acid [PMID 36805303]; Antrocin [PMID 36565974]; Arsenic [PMID 23221970, 29396848, 32525701, 33047385, 33124703]; Arsenic Trioxide [PMID 24685274, 29396848, 29486283, 30093655, 33634982]; CGP 52608 [PMID 28238834]; CHIR 99021 [PMID 31711903, 34480604]; Carbon [PMID 31791492]; Glucose [PMID 33992720]; Indeno[1,2,3-cd]pyrene [PMID 35687267]; L-ascorbic acid [PMID 21166886, 34480604]; L-ascorbic acid 2-phosphate [PMID 34480604]; N(alpha)-methyl-L-tryptophan [PMID 31054353]; Resveratrol [PMID 21304978, 23651583]; Silver [PMID 26551752, 27131904]; Tetrachlorobisphenol A [PMID 31326446]; Triptolide [PMID 24842335]; Tungsten carbide [PMID 20105288].
SOX2 is affected by Verapamil [PMID 35063459]; XAV939 [PMID 34480604, 37116855]; acrylamide [PMID 32763439]; aflatoxin B1 [PMID 27153756]; aflatoxin M1 [PMID 30928695]; all-trans-retinoic acid [PMID 21934132, 30093655, 31600526, 31711903, 34742744, 36805303]; anthra[1,9-cd]pyrazol-6(2H)-one [PMID 23219847]; apigenin [PMID 27468969]; arotinoid acid [PMID 34480604]; arsenite(3-) [PMID 23974009]; aspartame [PMID 33992720]; benzo[a]pyrene [PMID 22228805, 27195522, 30659931]; bis(2-ethylhexyl) phthalate [PMID 31163220]; bisphenol A [PMID 16474171, 19218331, 23719110, 24090592, 25051057, 25181051 and 11 more]; butanal [PMID 26079696]; carboplatin [PMID 25605917]; celecoxib [PMID 29396848]; chlorpromazine [PMID 30703373]; ciprofloxacin [PMID 26947806]; cisplatin [PMID 20705681]; cobalt atom [PMID 20105288]; cobalt dichloride [PMID 20105288, 24842335]; colforsin daropate hydrochloride [PMID 34897981]; cordycepin [PMID 36881089]; cortisol [PMID 34480604].
SOX2 is affected by crystal violet [PMID 27373978]; decabromodiphenyl ether [PMID 23640034, 26206603, 31326446]; dorsomorphin [PMID 27188386]; eckol [PMID 21514314]; etodolac [PMID 29396848]; etoposide; fonofos [PMID 22847954]; formaldehyde [PMID 20655997]; gemcitabine [PMID 25605917]; genistein [PMID 16474171]; gold molecular entity [PMID 34973136]; hydroquinone [PMID 31256213]; isoorientin [PMID 34019859]; ivermectin [PMID 29257278]; kaempferol [PMID 35063459]; lapatinib [PMID 26643609]; mercury dibromide [PMID 26272509, 27188386]; methylmercury chloride [PMID 28001369, 34328791]; methylparaben [PMID 27581495]; nickel dichloride [PMID 26962057]; p-chloromercuribenzoic acid [PMID 26272509, 27188386]; paclitaxel [PMID 20705681]; panobinostat [PMID 26272509, 27188386]; paracetamol [PMID 26690555]; parathion [PMID 22847954].
SOX2 is affected by perfluorooctane-1-sulfonic acid [PMID 24098361, 37834465]; phenylmercury acetate [PMID 26272509, 27188386]; poly(I:C) [PMID 29486283]; polychlorobiphenyl [PMID 16474171]; prostaglandin E2 [PMID 29396848]; quercetin [PMID 27468969]; silicon dioxide [PMID 25895662, 35288261]; sirtinol [PMID 36881089]; sodium arsenite [PMID 23219847, 26438402, 28595984, 29240254, 29319823, 30671985 and 2 more]; temozolomide [PMID 31758290]; terbufos [PMID 22847954]; titanium dioxide [PMID 23557971, 34973136]; trametinib [PMID 37116855]; trichostatin A [PMID 24935251, 26272509, 27188386]; urethane [PMID 28818685]; valproic acid [PMID 23179753, 24383497, 24935251, 26272509, 27188386, 28001369 and 3 more]; vanadyl sulfate [PMID 16330358]; vorinostat [PMID 26272509, 27188386]; zoledronic acid [PMID 24714768].
SOX2 is in a complex with BRD4; CREB1; NUTM1; RORA; STAT3.